An enzyme class
Reactions measured:
- ATP + L-Glutamine + tRNA(Gln) <-> Diphosphate + AMP + L-Glutaminyl-tRNA(Gln)

EC 6.1.1.18, glutamine---tRNA ligase (SABIO-RK enzyme)
Other names: L-glutamine:tRNAGln ligase (AMP-forming); glutaminyl-tRNA synthetase; glutaminyl-transfer RNA synthetase; glutaminyl-transfer ribonucleate synthetase; glutamine-tRNA synthetase; glutamine translase; glutamate-tRNA ligase; glutaminyl ribonucleic acid; GlnRS
Class: Ligases > Forming carbon-oxygen bonds > Ligases forming aminoacyl-tRNA and related compounds